Tbk1: innate immunity interactions
Curated in InnateDB. Organism: Mus musculus.

Akt1 interacts with Tbk1 (physical association). anti bait coimmunoprecipitation, macrophage, ascites, PMID 21106850
Complex of 10 interactors (physical association; Tlr4 dna). anti bait coimmunoprecipitation, macrophage, ascites, PMID 21911421
Complex of 3 interactors (physical association). anti bait coimmunoprecipitation, fibroblast, embryo, PMID 22000020
Complex of 4 interactors (physical association). anti bait coimmunoprecipitation, fibroblast, embryonic fibroblast cell line, PMID 27631700
Complex of 5 interactors (physical association). anti bait coimmunoprecipitation, macrophage, ascites, PMID 21911421
Complex of 5 interactors (physical association). anti bait coimmunoprecipitation, macrophage, ascites, PMID 21949249
Complex of 5 interactors (ubiquitination reaction; Rnf41 as enzyme, Tbk1 as enzyme target, UBE2D1 as enzyme, UBE2N as enzyme, TMEM189-UBE2V1 as enzyme). enzymatic study, PMID 19483718
Complex of 6 interactors (physical association). anti bait coimmunoprecipitation, macrophage, ascites, PMID 21949249
DDX58 interacts with Tbk1 (physical association). anti tag coimmunoprecipitation, kidney cell line, PMID 18977754
Ddx3x interacts with Tbk1 (physical association). tandem affinity purification, macrophage, ascites, PMID 18583960
Ddx58 interacts with Tbk1 (physical association). coimmunoprecipitation, fibroblast, connective tissue, PMID 18977754; affinity chromatography technology, PMID 23950712
Dok3 interacts with Tbk1 (physical association). coimmunoprecipitation, macrophage, bone marrow, PMID 24929003
Eed interacts with Tbk1 (physical association). coimmunoprecipitation, stem cell, embryo, PMID 24457600; affinity chromatography technology, PMID 24457600
IRF3 interacts with Tbk1 (physical association). pull down, PMID 17599067
IRF7 interacts with Tbk1 (physical association; IRF7 dna). pull down, PMID 17599067
Optn interacts with Tbk1 (physical association). coimmunoprecipitation, macrophage, ascites, PMID 20174559; affinity chromatography technology, PMID 21862579
Phosphorylation of DDX3X by Tbk1 (phosphorylation reaction; Tbk1 as enzyme, DDX3X as enzyme target). in-gel kinase assay, kidney cell line, PMID 18583960
Phosphorylation of IRF3 by Tbk1 (phosphorylation reaction; Tbk1 as enzyme, IRF3 as enzyme target). in-gel kinase assay, kidney cell line, PMID 18583960
Ppp4c interacts with Tbk1 (physical association). anti bait coimmunoprecipitation, macrophage, ascites, PMID 26363053
Rab8b interacts with Tbk1 (physical association). proximity ligation assay, macrophage, bone marrow, PMID 22921120
TANK interacts with Tbk1 (physical association). anti tag coimmunoprecipitation, kidney cell line, PMID 18583960; affinity chromatography technology, PMID 10581243
Tank physically interacts with Tbk1 (physical interaction). anti tag coimmunoprecipitation, PMID 10581243; coimmunoprecipitation, embryonic fibroblast cell line, PMID 17327220; pull down, PMID 23746807
Tbk1 interacts with Azi2 (physical association). tandem affinity purification, macrophage, ascites, PMID 18583960; luminescence based mammalian interactome mapping, embryonic kidney cell line, PMID 17568778; affinity chromatography technology, PMID 21903422
Tbk1 interacts with DDX3X (physical association). anti tag coimmunoprecipitation, kidney cell line, PMID 18583960
Tbk1 interacts with Ptpn11 (physical association). coimmunoprecipitation, macrophage, ascites, PMID 17954568
Tbk1 interacts with Rnf41 (physical association). coimmunoprecipitation, peritoneal macrophage, peritoneum, PMID 19483718; affinity chromatography technology, PMID 19483718
Tbk1 interacts with Tank (physical association). tandem affinity purification, macrophage, ascites, PMID 18583960; luminescence based mammalian interactome mapping, embryonic kidney cell line, PMID 17568778; anti tag coimmunoprecipitation, PMID 18583960
Tbk1 interacts with Tbkbp1 (physical association). tandem affinity purification, macrophage, ascites, PMID 18583960; anti tag coimmunoprecipitation, kidney cell line, PMID 18583960; luminescence based mammalian interactome mapping, embryonic kidney cell line, PMID 17568778
Tbk1 physically interacts with Zbp1 (physical interaction). anti tag coimmunoprecipitation, kidney cell line, PMID 17618271
Ticam1 interacts with Tbk1 (physical association). coimmunoprecipitation, macrophage, bone marrow, PMID 20100929; anti bait coimmunoprecipitation, macrophage, PMID 21441935; anti bait coimmunoprecipitation, PMID 22454496
Ticam1 physically interacts with Tbk1 (physical interaction). coimmunoprecipitation, macrophage, ascites, PMID 17327220
Tmem173 interacts with Tbk1 (physical association). anti bait coimmunoprecipitation, fibroblast, embryonic fibroblast, PMID 23028052; anti bait coimmunoprecipitation, PMID 23142775
Traf3 interacts with Tbk1 (physical association). anti bait coimmunoprecipitation, macrophage, ascites, PMID 17823124; coimmunoprecipitation, macrophage, bone marrow, PMID 20100929
Traf3 physically interacts with Tbk1 (physical interaction; Tbk1 as enzyme). coimmunoprecipitation, macrophage, ascites, PMID 17327220